lipopolysaccharide, Escherichia coli O111 B4 (part 10 of 12)
Mus musculus, Comparative Toxicogenomics Database, MeSH C440499

- [Dexamethasone co-treated with Curcumin] inhibits the reaction [[Ovalbumin co-treated with lipopolysaccharide, Escherichia coli O111 B4] results in increased lactate dehydrogenase activity], in Serum (PMID 34998855)
- Dexamethasone inhibits the reaction [[Ovalbumin co-treated with lipopolysaccharide, Escherichia coli O111 B4] results in increased lactate dehydrogenase activity], in Serum (PMID 34998855)
- [Ovalbumin co-treated with lipopolysaccharide, Escherichia coli O111 B4] results in increased lactate dehydrogenase activity, in Serum (PMID 34998855)
- lipopolysaccharide, Escherichia coli O111 B4 affects lactone metabolic process, in Colon (PMID 38729284)
- [lipopolysaccharide, Escherichia coli O111 B4 affects lactone metabolic process] which results in increased abundance of moxidectin, in Colon (PMID 38729284)
- [Dexamethasone co-treated with Curcumin] inhibits the reaction [[Ovalbumin co-treated with lipopolysaccharide, Escherichia coli O111 B4] affects L-aspartate:2-oxoglutarate aminotransferase activity], in Serum (PMID 34998855)
- Dexamethasone inhibits the reaction [[Ovalbumin co-treated with lipopolysaccharide, Escherichia coli O111 B4] affects L-aspartate:2-oxoglutarate aminotransferase activity], in Serum (PMID 34998855)
- Dextromethorphan inhibits the reaction [[lipopolysaccharide, Escherichia coli O111 B4 co-treated with Galactosamine] results in increased L-aspartate:2-oxoglutarate aminotransferase activity], in Serum (PMID 30822415)
- diallyl disulfide inhibits the reaction [lipopolysaccharide, Escherichia coli O111 B4 results in increased L-aspartate:2-oxoglutarate aminotransferase activity], in Serum (PMID 34896185)
- [lipopolysaccharide, Escherichia coli O111 B4 co-treated with Galactosamine] results in increased L-aspartate:2-oxoglutarate aminotransferase activity, in Serum (PMID 30822415)
- lipopolysaccharide, Escherichia coli O111 B4 results in increased L-aspartate:2-oxoglutarate aminotransferase activity, in Serum (PMID 34896185)
- [Ovalbumin co-treated with lipopolysaccharide, Escherichia coli O111 B4] affects L-aspartate:2-oxoglutarate aminotransferase activity, in Serum (PMID 34998855)
- lipopolysaccharide, Escherichia coli O111 B4 results in increased leukocyte chemotaxis involved in inflammatory response, in Peritoneal Cavity (PMID 25980587)
- lipopolysaccharide, Escherichia coli O111 B4 results in increased leukocyte chemotaxis involved in inflammatory response, in Adrenal Glands (PMID 27052214)
- Resveratrol inhibits the reaction [lipopolysaccharide, Escherichia coli O111 B4 results in increased leukocyte chemotaxis involved in inflammatory response], in Adrenal Glands (PMID 27052214)
- vinpocetine inhibits the reaction [lipopolysaccharide, Escherichia coli O111 B4 results in increased leukocyte chemotaxis involved in inflammatory response], in Peritoneal Cavity (PMID 25980587)
- lipopolysaccharide, Escherichia coli O111 B4 results in increased leukocyte migration, in Peritoneal Cavity (PMID 30753810)
- pelargonidin inhibits the reaction [lipopolysaccharide, Escherichia coli O111 B4 results in increased leukocyte migration], in Peritoneal Cavity (PMID 30753810)
- 2-(4-morpholinyl)-8-phenyl-4H-1-benzopyran-4-one inhibits the reaction [lipopolysaccharide, Escherichia coli O111 B4 results in increased leukocyte migration involved in inflammatory response], in Mammary Glands, Animal (PMID 38729284)
- aspalathin inhibits the reaction [lipopolysaccharide, Escherichia coli O111 B4 results in increased leukocyte migration involved in inflammatory response], in Peritoneal Cavity (PMID 25655391)
- cirsilineol inhibits the reaction [[lipopolysaccharide, Escherichia coli O111 B4 results in increased leukocyte migration involved in inflammatory response] which results in increased lymphocyte migration], in Lung (PMID 33949057)
- cirsilineol inhibits the reaction [[lipopolysaccharide, Escherichia coli O111 B4 results in increased leukocyte migration involved in inflammatory response] which results in increased macrophage migration], in Lung (PMID 33949057)
- cirsilineol inhibits the reaction [[lipopolysaccharide, Escherichia coli O111 B4 results in increased leukocyte migration involved in inflammatory response] which results in increased neutrophil migration], in Lung (PMID 33949057)
- [Curcumin co-treated with Dexamethasone] inhibits the reaction [[Ovalbumin co-treated with lipopolysaccharide, Escherichia coli O111 B4] results in increased leukocyte migration involved in inflammatory response], in Lung (PMID 34998855)
- Curcumin inhibits the reaction [[Ovalbumin co-treated with lipopolysaccharide, Escherichia coli O111 B4] results in increased leukocyte migration involved in inflammatory response], in Lung (PMID 34998855)
- [Dexamethasone co-treated with Curcumin] inhibits the reaction [[Ovalbumin co-treated with lipopolysaccharide, Escherichia coli O111 B4] results in increased leukocyte migration involved in inflammatory response], in Lung (PMID 34998855)
- Dexamethasone inhibits the reaction [lipopolysaccharide, Escherichia coli O111 B4 results in increased leukocyte migration involved in inflammatory response], in Mammary Glands, Animal (PMID 38729284)
- Dexamethasone inhibits the reaction [[Ovalbumin co-treated with lipopolysaccharide, Escherichia coli O111 B4] results in increased leukocyte migration involved in inflammatory response], in Lung (PMID 34998855)
- forsythiaside inhibits the reaction [lipopolysaccharide, Escherichia coli O111 B4 results in increased leukocyte migration involved in inflammatory response], in Mammary Glands, Animal (PMID 38729284)
- forsythiaside promotes the reaction [2-(4-morpholinyl)-8-phenyl-4H-1-benzopyran-4-one inhibits the reaction [lipopolysaccharide, Escherichia coli O111 B4 results in increased leukocyte migration involved in inflammatory response]], in Mammary Glands, Animal (PMID 38729284)
- kaempferol inhibits the reaction [lipopolysaccharide, Escherichia coli O111 B4 results in increased leukocyte migration involved in inflammatory response], in Lung (PMID 38823539)
- lipopolysaccharide, Escherichia coli O111 B4 results in increased leukocyte migration involved in inflammatory response, in Lung (PMID 28442377, 33949057, 38823539)
- lipopolysaccharide, Escherichia coli O111 B4 results in increased leukocyte migration involved in inflammatory response, in Liver (PMID 29289488)
- lipopolysaccharide, Escherichia coli O111 B4 results in increased leukocyte migration involved in inflammatory response, in Peritoneal Cavity (PMID 25655391)
- lipopolysaccharide, Escherichia coli O111 B4 results in increased leukocyte migration involved in inflammatory response, in Mammary Glands, Animal (PMID 38729284)
- [lipopolysaccharide, Escherichia coli O111 B4 results in increased leukocyte migration involved in inflammatory response] which results in increased neutrophil migration, in Lung (PMID 33949057)
- nothofagin inhibits the reaction [lipopolysaccharide, Escherichia coli O111 B4 results in increased leukocyte migration involved in inflammatory response], in Peritoneal Cavity (PMID 25655391)
- [Ovalbumin co-treated with lipopolysaccharide, Escherichia coli O111 B4] results in increased leukocyte migration involved in inflammatory response, in Lung (PMID 34998855)
- zerumbone inhibits the reaction [lipopolysaccharide, Escherichia coli O111 B4 results in increased leukocyte migration involved in inflammatory response], in Lung (PMID 28442377)
- zingerone inhibits the reaction [lipopolysaccharide, Escherichia coli O111 B4 results in increased leukocyte migration involved in inflammatory response], in Liver (PMID 29289488)
- alkannin inhibits the reaction [[lipopolysaccharide, Escherichia coli O111 B4 results in increased lipid catabolic process] which results in increased abundance of Malondialdehyde], in Lung (PMID 30924981)
- Dexamethasone inhibits the reaction [[lipopolysaccharide, Escherichia coli O111 B4 results in increased lipid catabolic process] which results in increased abundance of Malondialdehyde], in Lung (PMID 30924981)
- dimethylglycine inhibits the reaction [[lipopolysaccharide, Escherichia coli O111 B4 results in increased lipid catabolic process] which results in increased abundance of Malondialdehyde], in Liver, Mitochondria (PMID 27171376)
- fasudil inhibits the reaction [[lipopolysaccharide, Escherichia coli O111 B4 results in increased lipid catabolic process] which results in increased abundance of Malondialdehyde], in Lung (PMID 30924981)
- [Galactosamine co-treated with lipopolysaccharide, Escherichia coli O111 B4] affects lipid catabolic process, in Liver (PMID 28125915)
- [[Galactosamine co-treated with lipopolysaccharide, Escherichia coli O111 B4] affects lipid catabolic process] which results in increased abundance of Malondialdehyde, in Liver (PMID 28125915)
- lipopolysaccharide, Escherichia coli O111 B4 results in increased lipid catabolic process, in Lung (PMID 25234611, 30924981)
- lipopolysaccharide, Escherichia coli O111 B4 results in increased lipid catabolic process, in Liver, Mitochondria (PMID 27171376)
- [lipopolysaccharide, Escherichia coli O111 B4 results in increased lipid catabolic process] which results in increased abundance of Malondialdehyde, in Lung (PMID 30924981)
- [lipopolysaccharide, Escherichia coli O111 B4 results in increased lipid catabolic process] which results in increased abundance of Malondialdehyde, in Liver, Mitochondria (PMID 27171376)
- Resveratrol inhibits the reaction [lipopolysaccharide, Escherichia coli O111 B4 results in increased lipid catabolic process], in Lung (PMID 25234611)
- Dexamethasone inhibits the reaction [[lipopolysaccharide, Escherichia coli O111 B4 results in increased lipid oxidation] which results in increased abundance of Malondialdehyde], in Mammary Glands, Animal (PMID 38729284)
- forsythiaside inhibits the reaction [[lipopolysaccharide, Escherichia coli O111 B4 results in increased lipid oxidation] which results in increased abundance of Malondialdehyde], in Mammary Glands, Animal (PMID 38729284)
- lipopolysaccharide, Escherichia coli O111 B4 results in increased lipid oxidation, in Foot, Skin (PMID 25980587)
- lipopolysaccharide, Escherichia coli O111 B4 results in increased lipid oxidation, in Lung (PMID 26213241)
- lipopolysaccharide, Escherichia coli O111 B4 results in increased lipid oxidation, in Adrenal Glands (PMID 27052214)
- lipopolysaccharide, Escherichia coli O111 B4 results in increased lipid oxidation, in Mammary Glands, Animal (PMID 38729284)
- [lipopolysaccharide, Escherichia coli O111 B4 results in increased lipid oxidation] which results in increased abundance of Malondialdehyde, in Lung (PMID 26213241)
- [lipopolysaccharide, Escherichia coli O111 B4 results in increased lipid oxidation] which results in increased abundance of Malondialdehyde, in Adrenal Glands (PMID 27052214)
- [lipopolysaccharide, Escherichia coli O111 B4 results in increased lipid oxidation] which results in increased abundance of Malondialdehyde, in Mammary Glands, Animal (PMID 38729284)
- Resveratrol inhibits the reaction [lipopolysaccharide, Escherichia coli O111 B4 results in increased lipid oxidation], in Adrenal Glands (PMID 27052214)
- Resveratrol inhibits the reaction [[lipopolysaccharide, Escherichia coli O111 B4 results in increased lipid oxidation] which results in increased abundance of Malondialdehyde], in Adrenal Glands (PMID 27052214)
- vinpocetine inhibits the reaction [lipopolysaccharide, Escherichia coli O111 B4 results in increased lipid oxidation], in Foot, Skin (PMID 25980587)
- wogonin inhibits the reaction [lipopolysaccharide, Escherichia coli O111 B4 results in increased lipid oxidation], in Lung (PMID 26213241)
- wogonin inhibits the reaction [[lipopolysaccharide, Escherichia coli O111 B4 results in increased lipid oxidation] which results in increased abundance of Malondialdehyde], in Lung (PMID 26213241)
- [Curcumin co-treated with Dexamethasone] inhibits the reaction [[Ovalbumin co-treated with lipopolysaccharide, Escherichia coli O111 B4] results in increased lung goblet cell differentiation], in Lung, Bronchi (PMID 34998855)
- Curcumin inhibits the reaction [[Ovalbumin co-treated with lipopolysaccharide, Escherichia coli O111 B4] results in increased lung goblet cell differentiation], in Lung, Bronchi (PMID 34998855)
- Dexamethasone inhibits the reaction [[Ovalbumin co-treated with lipopolysaccharide, Escherichia coli O111 B4] results in increased lung goblet cell differentiation], in Lung, Bronchi (PMID 34998855)
- [Ovalbumin co-treated with lipopolysaccharide, Escherichia coli O111 B4] results in increased lung goblet cell differentiation, in Lung, Bronchi (PMID 34998855)
- [lipopolysaccharide, Escherichia coli O111 B4 results in increased macrophage migration] which results in increased lymphocyte migration, in Lung (PMID 33949057)
- 2-(4-(2-carboxyethyl)phenethylamino)-5'-N-ethylcarboxamidoadenosine inhibits the reaction [[lipopolysaccharide, Escherichia coli O111 B4 results in increased macrophage activation] which results in increased abundance of Nitrites], in Monocytes, Cell Line (PMID 27188793)
- alpha,beta-methyleneadenosine 5'-diphosphate inhibits the reaction [nimesulide inhibits the reaction [[lipopolysaccharide, Escherichia coli O111 B4 results in increased macrophage activation] which results in increased abundance of Nitrites]], in Monocytes, Cell Line (PMID 27188793)
- Celecoxib inhibits the reaction [[lipopolysaccharide, Escherichia coli O111 B4 results in increased macrophage activation] which results in increased abundance of Nitrites], in Monocytes, Cell Line (PMID 27188793)
- lipopolysaccharide, Escherichia coli O111 B4 results in increased macrophage activation, in Monocytes, Cell Line (PMID 27188793)
- lipopolysaccharide, Escherichia coli O111 B4 results in increased macrophage activation, in RAW 264.7 Cells (PMID 22341560)
- [lipopolysaccharide, Escherichia coli O111 B4 results in increased macrophage activation] which results in increased abundance of Nitrites, in Monocytes, Cell Line (PMID 27188793)
- nimesulide inhibits the reaction [[lipopolysaccharide, Escherichia coli O111 B4 results in increased macrophage activation] which results in increased abundance of Nitrites], in Monocytes, Cell Line (PMID 27188793)
- ZM 241385 inhibits the reaction [2-(4-(2-carboxyethyl)phenethylamino)-5'-N-ethylcarboxamidoadenosine inhibits the reaction [[lipopolysaccharide, Escherichia coli O111 B4 results in increased macrophage activation] which results in increased abundance of Nitrites]], in Monocytes, Cell Line (PMID 27188793)
- ZM 241385 inhibits the reaction [nimesulide inhibits the reaction [[lipopolysaccharide, Escherichia coli O111 B4 results in increased macrophage activation] which results in increased abundance of Nitrites]], in Monocytes, Cell Line (PMID 27188793)
- [lipopolysaccharide, Escherichia coli O111 B4 results in increased macrophage migration] which results in increased neutrophil migration, in Lung (PMID 33949057)
- [lipopolysaccharide, Escherichia coli O111 B4 co-treated with Okadaic Acid co-treated with Fingolimod Hydrochloride] results in increased microglia development, in Microglia, Cell Line, Transformed (PMID 33069748)
- [[lipopolysaccharide, Escherichia coli O111 B4 co-treated with Okadaic Acid co-treated with Fingolimod Hydrochloride] results in increased microglia development] which results in increased positive regulation of inflammatory response, in Microglia, Cell Line, Transformed (PMID 33069748)
- [[[lipopolysaccharide, Escherichia coli O111 B4 co-treated with Okadaic Acid co-treated with Fingolimod Hydrochloride] results in increased microglia development] which results in increased positive regulation of inflammatory response] which results in decreased expression of MRC1 protein, in Microglia, Cell Line, Transformed (PMID 33069748)
- [[[lipopolysaccharide, Escherichia coli O111 B4 co-treated with Okadaic Acid co-treated with Fingolimod Hydrochloride] results in increased microglia development] which results in increased positive regulation of inflammatory response] which results in increased expression of CD86 protein, in Microglia, Cell Line, Transformed (PMID 33069748)
- [lipopolysaccharide, Escherichia coli O111 B4 co-treated with Okadaic Acid] results in increased microglia development, in Microglia, Cell Line, Transformed (PMID 33069748)
- [[lipopolysaccharide, Escherichia coli O111 B4 co-treated with Okadaic Acid] results in increased microglia development] which results in increased positive regulation of inflammatory response, in Microglia, Cell Line, Transformed (PMID 33069748)
- [[[lipopolysaccharide, Escherichia coli O111 B4 co-treated with Okadaic Acid] results in increased microglia development] which results in increased positive regulation of inflammatory response] which results in decreased expression of MRC1 protein, in Microglia, Cell Line, Transformed (PMID 33069748)
- [[[lipopolysaccharide, Escherichia coli O111 B4 co-treated with Okadaic Acid] results in increased microglia development] which results in increased positive regulation of inflammatory response] which results in increased expression of CD86 protein, in Microglia, Cell Line, Transformed (PMID 33069748)
- lipopolysaccharide, Escherichia coli O111 B4 results in increased microglia development, in Microglia, Cell Line, Transformed (PMID 33069748)
- [lipopolysaccharide, Escherichia coli O111 B4 results in increased microglia development] which results in increased positive regulation of inflammatory response, in Microglia, Cell Line, Transformed (PMID 33069748)
- [[lipopolysaccharide, Escherichia coli O111 B4 results in increased microglia development] which results in increased positive regulation of inflammatory response] which results in decreased expression of MRC1 protein, in Microglia, Cell Line, Transformed (PMID 33069748)
- [[lipopolysaccharide, Escherichia coli O111 B4 results in increased microglia development] which results in increased positive regulation of inflammatory response] which results in increased expression of CD86 protein, in Microglia, Cell Line, Transformed (PMID 33069748)
- 2-(7-(3,4-dimethoxyphenyl)imidazo(1,2-c)pyrimidin-5-ylamino)nicotinamide inhibits the reaction [lipopolysaccharide, Escherichia coli O111 B4 results in increased microglial cell activation], in Cerebral Cortex (PMID 35681471)
- 2-(7-(3,4-dimethoxyphenyl)imidazo(1,2-c)pyrimidin-5-ylamino)nicotinamide inhibits the reaction [lipopolysaccharide, Escherichia coli O111 B4 results in increased microglial cell activation], in Hippocampus (PMID 35681471)
- lipopolysaccharide, Escherichia coli O111 B4 results in increased microglial cell activation, in Cerebral Cortex (PMID 35681471)
- lipopolysaccharide, Escherichia coli O111 B4 results in increased microglial cell activation, in Hippocampus (PMID 35681471)
- lipopolysaccharide, Escherichia coli O111 B4 results in decreased monocyte homeostasis, in Blood, Monocytes (PMID 34717031)
- [Galactose co-treated with lipopolysaccharide, Escherichia coli O111 B4] affects MyD88-dependent toll-like receptor signaling pathway, in Liver (PMID 23535186)
- scoparone inhibits the reaction [[Galactose co-treated with lipopolysaccharide, Escherichia coli O111 B4] affects MyD88-dependent toll-like receptor signaling pathway], in Liver (PMID 23535186)
- lipopolysaccharide, Escherichia coli O111 B4 results in decreased myeloid cell homeostasis, in Blood, Granulocytes (PMID 34717031)
- lipopolysaccharide, Escherichia coli O111 B4 affects N-acylethanolamine metabolic process, in Lung (PMID 33900070)
- [lipopolysaccharide, Escherichia coli O111 B4 affects N-acylethanolamine metabolic process] which results in increased abundance of oleoylethanolamide, in Lung (PMID 33900070)
- [Galactosamine co-treated with lipopolysaccharide, Escherichia coli O111 B4] results in increased necrotic cell death, in Liver (PMID 28125915)
- lipopolysaccharide, Escherichia coli O111 B4 results in increased necrotic cell death, in Liver (PMID 32590029)
- nilotinib inhibits the reaction [[Galactosamine co-treated with lipopolysaccharide, Escherichia coli O111 B4] results in increased necrotic cell death], in Liver (PMID 28125915)
- [lipopolysaccharide, Escherichia coli O111 B4 co-treated with Okadaic Acid co-treated with Fingolimod Hydrochloride co-treated with Memantine] results in increased negative regulation of cell population proliferation, in Microglia, Cell Line, Transformed (PMID 33069748)
- [lipopolysaccharide, Escherichia coli O111 B4 co-treated with Okadaic Acid co-treated with Fingolimod Hydrochloride] results in increased negative regulation of cell population proliferation, in Microglia, Cell Line, Transformed (PMID 33069748)
- [lipopolysaccharide, Escherichia coli O111 B4 co-treated with Okadaic Acid] results in increased negative regulation of cell population proliferation, in Microglia, Cell Line, Transformed (PMID 33069748)
- lipopolysaccharide, Escherichia coli O111 B4 results in increased negative regulation of cell population proliferation, in Microglia, Cell Line, Transformed (PMID 33069748)
- lipopolysaccharide, Escherichia coli O111 B4 promotes the reaction [GPR55 gene mutant form results in increased negative regulation of neuroblast proliferation], in Hippocampus (PMID 30465881)
- lipopolysaccharide, Escherichia coli O111 B4 results in increased negative regulation of neuroblast proliferation, in Hippocampus, Neural Stem Cells (PMID 30465881)
- O-1602 compound inhibits the reaction [lipopolysaccharide, Escherichia coli O111 B4 results in increased negative regulation of neuroblast proliferation], in Hippocampus, Neural Stem Cells (PMID 30465881)
- lipopolysaccharide, Escherichia coli O111 B4 results in decreased negative regulation of platelet formation, in Blood Platelets (PMID 34717031)
- [lipopolysaccharide, Escherichia coli O111 B4 co-treated with Okadaic Acid co-treated with Fingolimod Hydrochloride] results in increased negative regulation of protein serine/threonine phosphatase activity, in Microglia, Cell Line, Transformed (PMID 33069748)
- lipopolysaccharide, Escherichia coli O111 B4 results in increased negative regulation of protein serine/threonine phosphatase activity, in Microglia, Cell Line, Transformed (PMID 33069748)
- 2-(7-(3,4-dimethoxyphenyl)imidazo(1,2-c)pyrimidin-5-ylamino)nicotinamide inhibits the reaction [lipopolysaccharide, Escherichia coli O111 B4 results in increased neuron death], in Cerebral Cortex, Neurons (PMID 35681471)
- 2-(7-(3,4-dimethoxyphenyl)imidazo(1,2-c)pyrimidin-5-ylamino)nicotinamide inhibits the reaction [lipopolysaccharide, Escherichia coli O111 B4 results in increased neuron death], in CA1 Region, Hippocampal, Neurons (PMID 35681471)
- 2-(7-(3,4-dimethoxyphenyl)imidazo(1,2-c)pyrimidin-5-ylamino)nicotinamide inhibits the reaction [lipopolysaccharide, Escherichia coli O111 B4 results in increased neuron death], in CA3 Region, Hippocampal, Neurons (PMID 35681471)
- lipopolysaccharide, Escherichia coli O111 B4 results in increased neuron death, in Cerebral Cortex, Neurons (PMID 35681471)
- lipopolysaccharide, Escherichia coli O111 B4 results in increased neuron death, in CA1 Region, Hippocampal, Neurons (PMID 35681471)
- lipopolysaccharide, Escherichia coli O111 B4 results in increased neuron death, in CA3 Region, Hippocampal, Neurons (PMID 35681471)
- lipopolysaccharide, Escherichia coli O111 B4 affects neutrophil homeostasis, in Lung (PMID 33900070)
- alkannin inhibits the reaction [lipopolysaccharide, Escherichia coli O111 B4 results in increased neutrophil migration], in Lung (PMID 30924981)
- Dexamethasone inhibits the reaction [lipopolysaccharide, Escherichia coli O111 B4 results in increased neutrophil migration], in Lung (PMID 30924981)
- fasudil inhibits the reaction [lipopolysaccharide, Escherichia coli O111 B4 results in increased neutrophil migration], in Lung (PMID 30924981)
- lipopolysaccharide, Escherichia coli O111 B4 results in increased neutrophil migration, in Lung (PMID 30924981)
- bisphenol A inhibits the reaction [[lipopolysaccharide, Escherichia coli O111 B4 results in increased nitric oxide biosynthetic process] which results in increased secretion of Nitric Oxide], in RAW 264.7 Cells (PMID 31416231)
- BX795 inhibits the reaction [lipopolysaccharide, Escherichia coli O111 B4 results in increased nitric oxide biosynthetic process], in Macrophages, Cell Line, Tumor (PMID 23178662)
- Caffeine inhibits the reaction [lipopolysaccharide, Escherichia coli O111 B4 results in increased nitric oxide biosynthetic process], in Macrophages, Cell Line, Transformed (PMID 26852703)
- coniferaldehyde inhibits the reaction [lipopolysaccharide, Escherichia coli O111 B4 results in increased nitric oxide biosynthetic process], in RAW 264.7 Cells (PMID 27378624)
- Dihydrotestosterone inhibits the reaction [[lipopolysaccharide, Escherichia coli O111 B4 results in increased nitric oxide biosynthetic process] which results in increased secretion of Nitric Oxide], in RAW 264.7 Cells (PMID 31416231)
- Drugs, Chinese Herbal inhibits the reaction [lipopolysaccharide, Escherichia coli O111 B4 results in increased nitric oxide biosynthetic process], in Macrophages, Cell Line, Tumor (PMID 23178662)
- Estradiol inhibits the reaction [[lipopolysaccharide, Escherichia coli O111 B4 results in increased nitric oxide biosynthetic process] which results in increased secretion of Nitric Oxide], in RAW 264.7 Cells (PMID 31416231)
- Flutamide inhibits the reaction [Dihydrotestosterone inhibits the reaction [[lipopolysaccharide, Escherichia coli O111 B4 results in increased nitric oxide biosynthetic process] which results in increased secretion of Nitric Oxide]], in RAW 264.7 Cells (PMID 31416231)
- Genistein analog inhibits the reaction [lipopolysaccharide, Escherichia coli O111 B4 results in increased nitric oxide biosynthetic process], in Macrophages, Cell Line, Tumor (PMID 25447760)
- Glucose promotes the reaction [lipopolysaccharide, Escherichia coli O111 B4 results in increased nitric oxide biosynthetic process], in RAW 264.7 Cells (PMID 29753610)
- Indomethacin inhibits the reaction [lipopolysaccharide, Escherichia coli O111 B4 results in increased nitric oxide biosynthetic process], in Monocytes, Macrophages, Cell Line, Tumor (PMID 21381754)
- [lipopolysaccharide, Escherichia coli O111 B4 co-treated with IFNG protein] results in increased nitric oxide biosynthetic process, in Microglia, Cell Line, Transformed (PMID 20060843)
- lipopolysaccharide, Escherichia coli O111 B4 results in increased nitric oxide biosynthetic process, in Macrophages, Cell Line (PMID 24675710, 26549477)
- lipopolysaccharide, Escherichia coli O111 B4 results in increased nitric oxide biosynthetic process, in Monocytes, Macrophages, Cell Line, Tumor (PMID 21381754)
- lipopolysaccharide, Escherichia coli O111 B4 results in increased nitric oxide biosynthetic process, in Macrophages, Cell Line, Tumor (PMID 23178662, 25447760)
- lipopolysaccharide, Escherichia coli O111 B4 results in increased nitric oxide biosynthetic process, in Macrophages, Cell Line, Transformed (PMID 26852703)
- lipopolysaccharide, Escherichia coli O111 B4 results in increased nitric oxide biosynthetic process, in RAW 264.7 Cells (PMID 23353651, 27378624, 27474068)
- [lipopolysaccharide, Escherichia coli O111 B4 results in increased nitric oxide biosynthetic process] which results in increased secretion of Nitric Oxide, in RAW 264.7 Cells (PMID 31416231)
- mangiferin analog inhibits the reaction [lipopolysaccharide, Escherichia coli O111 B4 results in increased nitric oxide biosynthetic process], in RAW 264.7 Cells (PMID 27474068)
- N-(3-chlorophenyl)-2-(4-((2,4-dioxothiazolidin-5-ylidene)methyl)phenoxy)acetamide inhibits the reaction [lipopolysaccharide, Escherichia coli O111 B4 results in increased nitric oxide biosynthetic process], in Monocytes, Macrophages, Cell Line, Tumor (PMID 21381754)
- phenylhydrazine analog inhibits the reaction [lipopolysaccharide, Escherichia coli O111 B4 results in increased nitric oxide biosynthetic process], in Macrophages, Cell Line (PMID 26549477)
- Plant Preparations inhibits the reaction [lipopolysaccharide, Escherichia coli O111 B4 results in increased nitric oxide biosynthetic process], in Macrophages, Cell Line (PMID 24675710)
- Quercetin inhibits the reaction [[lipopolysaccharide, Escherichia coli O111 B4 co-treated with IFNG protein] results in increased nitric oxide biosynthetic process], in Microglia, Cell Line, Transformed (PMID 20060843)
- Quercetin inhibits the reaction [lipopolysaccharide, Escherichia coli O111 B4 results in increased nitric oxide biosynthetic process], in RAW 264.7 Cells (PMID 23353651)
- Silymarin inhibits the reaction [Glucose promotes the reaction [lipopolysaccharide, Escherichia coli O111 B4 results in increased nitric oxide biosynthetic process]], in RAW 264.7 Cells (PMID 29753610)
- Silymarin inhibits the reaction [lipopolysaccharide, Escherichia coli O111 B4 results in increased nitric oxide biosynthetic process], in RAW 264.7 Cells (PMID 29753610)
